One subsystem of iJN678, a genome-scale metabolic model of Synechocystis sp. PCC 6803: 5 reactions and 4 genes.

- (R)-3-Hydroxytetradecanoyl-[acyl-carrier protein] + UDP-N-acetyl-D-glucosamine <-> Acyl carrier protein + UDP-3-O-(3-hydroxytetradecanoyl)-N-acetylglucosamine in the cytosol. UDP-N-acetylglucosamine acyltransferase (EC 2.3.1.129), encoded by lpxA.
- H2O + UDP-3-O-(3-hydroxytetradecanoyl)-N-acetylglucosamine -> Acetate + UDP-3-O-(3-hydroxytetradecanoyl)-D-glucosamine in the cytosol. UDP-3-O-acetylglucosamine deacetylase (EC 3.5.1.108), encoded by lpxC.
- (R)-3-Hydroxytetradecanoyl-[acyl-carrier protein] + UDP-3-O-(3-hydroxytetradecanoyl)-D-glucosamine -> Acyl carrier protein + H+ + UDP-2,3-bis(3-hydroxytetradecanoyl)glucosamine in the cytosol. UDP-3-O-(3-hydroxymyristoyl)glucosamine acyltransferase (EC 2.3.1.191), encoded by lpxD.
- 2,3-Bis(3-hydroxytetradecanoyl)-beta-D-glucosaminyl 1-phosphate + UDP-2,3-bis(3-hydroxytetradecanoyl)glucosamine -> H+ + Lipid A Disaccharide + UDP in the cytosol. Lipid A disaccaride synthase (EC 2.4.1.182), encoded by lpxB.
- H2O + UDP-2,3-bis(3-hydroxytetradecanoyl)glucosamine -> 2 H+ + 2,3-Bis(3-hydroxytetradecanoyl)-beta-D-glucosaminyl 1-phosphate + UMP in the cytosol. UDP-sugar hydrolase (EC 3.6.1.54), no gene assigned.

Subsystem: Lipopolysaccharide biosynthesis